L-arginine biosynthesis in Thermoanaerobacter sp. (strain X514)

Class: Amino-acid biosynthesis

Regulator: Arginine repressor, gene argR (Teth514_1543), UniProt B0K0V5
  Location: Cytoplasm
  Function: Regulates arginine biosynthesis genes.

Sub-pathway: N(2)-acetyl-L-ornithine from L-glutamate
Step 2 of 4: Acetylglutamate kinase, gene argB (Teth514_0659), UniProt B0K4D4, EC 2.7.2.8
  N-acetyl-L-glutamate + ATP = N-acetyl-L-glutamyl 5-phosphate + ADP [RHEA:14629]
  Location: Cytoplasm
  Function: Catalyzes the ATP-dependent phosphorylation of N-acetyl-L-glutamate.
  Evidence for the pathway: by sequence model
Step 3 of 4: N-acetyl-gamma-glutamyl-phosphate reductase, gene argC (Teth514_0657), UniProt B0K4D2, EC 1.2.1.38
  N-acetyl-L-glutamate 5-semialdehyde + phosphate + NADP(+) = N-acetyl-L-glutamyl 5-phosphate + NADPH + H(+) [RHEA:21588]
  Location: Cytoplasm
  Function: Catalyzes the NADPH-dependent reduction of N-acetyl-5-glutamyl phosphate to yield N-acetyl-L-glutamate 5-semialdehyde.
  Evidence for the pathway: by sequence model

Sub-pathway: carbamoyl phosphate from bicarbonate
Step 1 of 1: Carbamoyl phosphate synthase large chain, gene carB (Teth514_0662), UniProt B0K4D7, EC 6.3.4.16, 6.3.5.5
  hydrogencarbonate + L-glutamine + 2 ATP + H2O = carbamoyl phosphate + L-glutamate + 2 ADP + phosphate + 2 H(+) [RHEA:18633]
  hydrogencarbonate + NH4(+) + 2 ATP = carbamoyl phosphate + 2 ADP + phosphate + 2 H(+) [RHEA:18029]
  Cofactors: Mg(2+), Mn(2+)
  Function: Large subunit of the glutamine-dependent carbamoyl phosphate synthetase (CPSase). CPSase catalyzes the formation of carbamoyl phosphate from the ammonia moiety of glutamine, carbonate, and phosphate donated by ATP, constituting the first step of 2 biosynthetic pathways, one leading to arginine and/or urea and the other to pyrimidine nucleotides. The large subunit (synthetase) binds the substrates ammonia (free or transferred from glutamine from the small subunit), hydrogencarbonate and ATP and carries out an ATP-coupled ligase reaction, activating hydrogencarbonate by forming carboxy phosphate which reacts with ammonia to form carbamoyl phosphate.
  Evidence for the pathway: by sequence model

Sub-pathway: L-arginine from L-ornithine and carbamoyl phosphate
Step 2 of 3: Argininosuccinate synthase, gene argG (Teth514_0663), UniProt B0K4D8, EC 6.3.4.5
  L-citrulline + L-aspartate + ATP = 2-(N(omega)-L-arginino)succinate + AMP + diphosphate + H(+) [RHEA:10932]
  Location: Cytoplasm
  Evidence for the pathway: by sequence model
Step 3 of 3: Argininosuccinate lyase, gene argH (Teth514_0664), UniProt B0K4D9, EC 4.3.2.1
  2-(N(omega)-L-arginino)succinate = fumarate + L-arginine [RHEA:24020]
  Location: Cytoplasm
  Evidence for the pathway: by sequence model
